Target: TRBV12-3
Organism: Homo sapiens
Identifier: P01733
Protein name: T cell receptor beta variable 12-3

Regulation collected from pathway and interaction resources:
1. AR (Androgen receptor) regulates transcription of TRBV12-3 [HTRIdb; PMID 20610535]

Intercellular roles and location: plasma membrane, receptor